Uso1: innate immunity interactions
Curated in InnateDB. Organism: Mus musculus.

Eed interacts with Uso1 (physical association). coimmunoprecipitation, stem cell, embryo, PMID 24457600; affinity chromatography technology, PMID 24457600
Uso1 interacts with Irf8 (physical association; Uso1 dna). chromatin immunoprecipitation array, macrophage, ascites, PMID 21731497